Type: small molecule
Organism: Homo sapiens

Curated causal relations that act on it:
1. ACADL (Long-chain specific acyl-CoA dehydrogenase, mitochondrial) up-regulates the quantity of [this small molecule] by chemical modification.
  Evidence (PMID 18227065; Homo sapiens): Very-long-chain acyl-CoA dehydrogenase (VLCAD) is a member of the family of acyl-CoA dehydrogenases (ACADs). Very-long-chain acyl-CoA dehydrogenase (VLCAD)3 is one of five acyl-CoA dehydrogenases (ACADs) that catalyze the initial, rate-limiting step of mitochondrial fatty acid β-oxidation, with distinct but overlapping fatty acyl chain-length specificities.When myristoyl-CoA was added, the yellow enzyme solution turned colorless, indicating that the enzyme flavin was reduced by the substrate.
2. ACADM (Medium-chain specific acyl-CoA dehydrogenase, mitochondrial) up-regulates the quantity of [this small molecule] by chemical modification.
  Evidence (PMID 3035565; Homo sapiens): Medium-chain acyl-CoA dehydrogenase (MCAD; acyl-CoA: (acceptor) 2,3- oxidoreductase, EC 1.3.99.3) is one of three similar enzymes that catalyze the initial step of fatty acid beta-oxidation.
3. ACADS (Short-chain specific acyl-CoA dehydrogenase, mitochondrial) up-regulates the quantity of [this small molecule] by chemical modification.
  Evidence (PMID 21237683; Homo sapiens): Long-chain fatty acids are an important source of energy in muscle and heart where the acyl-CoA dehydrogenases (ACADs) participate in consecutive cycles of β-oxidation to generate acetyl-CoA and reducing equivalents for generating energy.
  Evidence (PMID 11134486; Homo sapiens): Short-chain acyl-CoA dehydrogenase (SCAD) (EC 1.3.99.2) is the first enzyme of the mitochondrial short-chain β-oxidation spiral catalyzing the dehydrogenation of C4 and C6 fatty acids
4. ACADVL (Very long-chain acyl-CoA dehydrogenase, mitochondrial) up-regulates the quantity of [this small molecule] by chemical modification.
  Evidence (PMID 20490924; Homo sapiens): VLCAD is a dimer of two identical subunits bound to the inner mitochondrial membrane (Fig. 1) and accepts long chain acyl-CoAs as substrate (Fig. 4a).The different ACADs catalyze the following reaction: acyl-CoA + FAD - trans-2-enoyl-CoA + FADH2
5. FAD(3-) (chemical) up-regulates the quantity of [this small molecule] as its precursor.
  Evidence (PMID 21237683; Homo sapiens): Long-chain fatty acids are an important source of energy in muscle and heart where the acyl-CoA dehydrogenases (ACADs) participate in consecutive cycles of β-oxidation to generate acetyl-CoA and reducing equivalents for generating energy.
  Evidence (PMID 20490924; Homo sapiens): VLCAD is a dimer of two identical subunits bound to the inner mitochondrial membrane (Fig. 1) and accepts long chain acyl-CoAs as substrate (Fig. 4a).The different ACADs catalyze the following reaction: acyl-CoA + FAD - trans-2-enoyl-CoA + FADH2

Regulated entity: FADH2(2-)
Identifier: CHEBI:58307